Type: protein
Organism: Homo sapiens

Targets:
1. [this protein] down-regulates the activity of H4C1 by methylation at Lys21. PMID 24396869
2. [this protein] increases the expression of EID3 by transcriptional regulation. PMID 23720823

Regulator: KMT5B
Identifier: Q4FZB7
Protein name: Histone-lysine N-methyltransferase KMT5B